Target: SENP3
Organism: Homo sapiens
Identifier: Q9H4L4
Protein name: Sentrin-specific protease 3

Regulation collected from pathway and interaction resources:
1. MTOR (Serine/threonine-protein kinase mTOR) acts on SENP3 [PhosphoSite; PMID 25288641]
2. E2F4 (Transcription factor E2F4) regulates transcription of SENP3 [HTRIdb; PMID 17531812]
3. FOXP3 (Forkhead box protein P3) regulates transcription of SENP3 [HTRIdb; PMID 20554955]
4. Phosphorylation at Ser25 by MTOR [PhosphoSite]
5. Phosphorylation at Ser26 by MTOR [PhosphoSite]
6. Phosphorylation at Ser139 by MTOR [PhosphoSite]
7. Phosphorylation at Ser141 by MTOR [PhosphoSite]
8. Phosphorylation at Thr142 by MTOR [PhosphoSite]
9. Phosphorylation at Ser143 by MTOR [PhosphoSite]
10. Phosphorylation at Thr145 by MTOR [PhosphoSite]
11. Binding partners, no direction known: ATF7IP [HPRD, SPIKE; PMID 15231748]; NPM1 [HINT, HPRD, IntAct, Lit-BM-17, SPIKE; PMID 18259216, 21326211, 33961781]; PELP1 [HINT, IntAct; PMID 21326211, 22872859, 33961781, 36351913]; TEX10 [HINT, IntAct; PMID 21326211, 33961781]; WDR18 [HINT, IntAct; PMID 21326211, 33961781, 34819669]

Intercellular roles and location: intracellular